# Polyvinyl chloride
KEGG compound C19508

Properties
Formula: (C2H3Cl)n

Comment
polymer of Vinyl chloride

Cross-references
CAS: 9002-86-2
PubChem: 124490180
